One subsystem of OptFlux repository model iYali4, a genome-scale metabolic model of Yarrowia lipolytica CLIB122: 16 reactions.

- 5.6e-05 14-demethyllanosterol_C29H48O + 0.000125 ergosta-5,7,22,24(28)-tetraen-3beta-ol_C28H42O + 1.5e-05 zymosterol_C27H44O + 9.6e-05 episterol_C28H46O + 0.000114 fecosterol_C28H46O + 3.2e-05 lanosterol_C30H50O + 0.0056 ergosterol_C28H44O + 0.000417 complex sphingolipid + 0.001583 1-phosphatidyl-1D-myo-inositol + 0.000812 ergosterol ester_C29H43O2R + 0.000206 fatty acid + 0.00039 phosphatidyl-L-serine_C8H11NO10PR2 + 0.00288 phosphatidylcholine_C10H18NO8PR2 + 0.000697 phosphatidylethanolamine_C7H12NO8PR2 + 0.000781 triglyceride -> lipid in the cytoplasm. lipid pseudoreaction, no gene assigned. Closed in the default model.
- 59.3 H2O_H2O + 0.268 L-glutamate_C5H9NO4 + 0.05 L-methionine_C5H11NO2S + 0.051 AMP_C10H14N5O7P + 0.00359 dAMP_C10H14N5O6P + 0.051 GMP_C10H14N5O8P + 0.05 CMP_C9H14N3O8P + 0.357 L-alanine_C3H7NO2 + 0.268 L-glutamine_C5H10N2O3 + 59.3 ATP_C10H16N5O13P3 + 0.067 UMP_C9H13N2O9P + 0.172 L-aspartate_C4H7NO4 + 0.325 L-glycine_C2H5NO2 + 0.0234 trehalose_C12H22O11 + 0.136 L-arginine_C6H14N4O2 + 0.172 L-asparagine_C4H8N2O3 + 0.254 L-serine_C3H7NO3 + 0.0429 L-cysteine_C3H7NO2S + 0.00243 dCMP_C9H14N3O7P + 0.00243 dGMP_C10H14N5O7P + 0.00359 dTMP_C10H15N2O8P + 0.519 glycogen + 0.075 L-histidine_C6H9N3O2 + 0.172 L-isoleucine_C6H13NO2 + 0.129 L-proline_C5H9NO2 + 0.197 L-threonine_C4H9NO3 + 0.028 L-tryptophan_C11H12N2O2 + 0.25 L-leucine_C6H13NO2 + 0.239 L-lysine_C6H14N2O2 + 0.114 L-phenylalanine_C9H11NO2 + 0.0009 riboflavin_C17H20N4O6 + 0.02 sulphate_H2O4S + 0.0965 L-tyrosine_C9H11NO3 + 0.257 L-valine_C5H11NO2 + 1.14 (1-3)-beta-D-glucan + 0.821 mannan + lipid -> 58.7 H+_p+1 + 59.3 phosphate_H3O4P + 59.3 ADP_C10H15N5O10P2 + biomass in the cytoplasm. yeast 5 biomass pseudoreaction, no gene assigned. Closed in the default model.
- 1.1348 (1-6)-beta-D-glucan [cell envelope] + 59.276 H2O_H2O [cytoplasm] + 0.046 AMP_C10H14N5O7P [cytoplasm] + 0.0036 dAMP_C10H14N5O6P [cytoplasm] + 0.046 GMP_C10H14N5O8P [cytoplasm] + 0.0447 CMP_C9H14N3O8P [cytoplasm] + 59.276 ATP_C10H16N5O13P3 [cytoplasm] + 0.0599 UMP_C9H13N2O9P [cytoplasm] + 0.4588 Ala-tRNA(Ala)_C13H22NO11PR2(C5H8O6PR)n [cytoplasm] + 0.0234 trehalose_C12H22O11 [cytoplasm] + 0.1607 Arg-tRNA(Arg)_C21H33N9O11PR(C5H8O6PR)n [cytoplasm] + 0.1017 Asn-tRNA(Asn)_C14H23N2O12PR2(C5H8O6PR)n [cytoplasm] + 0.2975 Asp-tRNA(Asp)_C14H22NO13PR2(C5H8O6PR)n [cytoplasm] + 0.0066 Cys-tRNA(Cys)_C18H26N6O11PSR(C5H8O6PR)n [cytoplasm] + 0.0024 dCMP_C9H14N3O7P [cytoplasm] + 0.0024 dGMP_C10H14N5O7P [cytoplasm] + 0.0036 dTMP_C10H15N2O8P [cytoplasm] + 0.5185 glycogen [cytoplasm] + 0.1054 Gln-tRNA(Gln)_C20H29N7O12PR(C5H8O6PR)n [cytoplasm] + 0.3018 Glu-tRNA(Glu)_C20H28N6O13PR(C5H8O6PR)n [cytoplasm] + 0.2904 Gly-tRNA(Gly)_C12H20NO11PR2(C5H8O6PR)n [cytoplasm] + 0.0663 His-tRNA(His)_C16H24N3O11PR2(C5H8O6PR)n [cytoplasm] + 0.1927 Ile-tRNA(Ile)_C21H32N6O11PR(C5H8O6PR)n [cytoplasm] + 0.2964 Leu-tRNA(Leu)_C21H32N6O11PR(C5H8O6PR)n [cytoplasm] + 0.2862 Lys-tRNA(Lys) [cytoplasm] + 0.0507 Met-tRNA(Met)_C20H30N6O11PSR(C5H8O6PR)n [cytoplasm] + 0.1339 Phe-tRNA(Phe)_C19H26NO11PR2(C5H8O6PR)n [cytoplasm] + 0.1647 Pro-tRNA(Pro)_RC5H8NO [cytoplasm] + 0.00099 riboflavin_C17H20N4O6 [cytoplasm] + 0.1854 Ser-tRNA(Ser)_C13H22NO12PR2(C5H8O6PR)n [cytoplasm] + 0.02 sulphate_H2O4S [cytoplasm] + 0.1914 Thr-tRNA(Thr)_C14H24NO12PR2(C5H8O6PR)n [cytoplasm] + 0.0284 Trp-tRNA(Trp)_C26H31N7O11PR(C5H8O6PR)n [cytoplasm] + 0.102 Tyr-tRNA(Tyr)_RC9H10NO2 [cytoplasm] + 0.2646 Val-tRNA(Val)_C20H30N6O11PR(C5H8O6PR)n [cytoplasm] + 1.1348 (1-3)-beta-D-glucan [cytoplasm] + 0.8079 mannan [cytoplasm] + lipid [cytoplasm] -> 59.305 H+_p+1 [cytoplasm] + 58.7 phosphate_H3O4P [cytoplasm] + 59.276 ADP_C10H15N5O10P2 [cytoplasm] + 0.4588 tRNA(Ala) [cytoplasm] + 0.1607 tRNA(Arg) [cytoplasm] + 0.1017 tRNA(Asn) [cytoplasm] + 0.2975 tRNA(Asp) [cytoplasm] + 0.0066 tRNA(Cys) [cytoplasm] + 0.1054 tRNA(Gln) [cytoplasm] + 0.3018 tRNA(Glu) [cytoplasm] + 0.2904 tRNA(Gly) [cytoplasm] + 0.0663 tRNA(His) [cytoplasm] + 0.1927 tRNA(Ile) [cytoplasm] + 0.2964 tRNA(Leu) [cytoplasm] + 0.2862 tRNA(Lys) [cytoplasm] + 0.0507 tRNA(Met) [cytoplasm] + 0.1339 tRNA(Phe) [cytoplasm] + 0.1647 tRNA(Pro) [cytoplasm] + 0.1854 tRNA(Ser) [cytoplasm] + 0.1914 tRNA(Thr) [cytoplasm] + 0.0284 tRNA(Trp) [cytoplasm] + 0.102 tRNA(Tyr) [cytoplasm] + 0.2646 tRNA(Val) [cytoplasm] + biomass [cytoplasm]. yeast 6 biomass pseudoreaction, no gene assigned. Closed in the default model.
- 0.316 L-glutamate_C5H9NO4 + 0.148 L-methionine_C5H11NO2S + 0.388 L-alanine_C3H7NO2 + 0.316 L-glutamine_C5H10N2O3 + 0.259 L-aspartate_C4H7NO4 + 0.283 L-glycine_C2H5NO2 + 0.229 L-arginine_C6H14N4O2 + 0.259 L-asparagine_C4H8N2O3 + 0.269 L-serine_C3H7NO3 + 0.047 L-cysteine_C3H7NO2S + 0.148 L-histidine_C6H9N3O2 + 0.21 L-isoleucine_C6H13NO2 + 0.225 L-proline_C5H9NO2 + 0.292 L-threonine_C4H9NO3 + 0.047 L-tryptophan_C11H12N2O2 + 0.421 L-leucine_C6H13NO2 + 0.334 L-lysine_C6H14N2O2 + 0.229 L-phenylalanine_C9H11NO2 + 0.148 L-tyrosine_C9H11NO3 + 0.292 L-valine_C5H11NO2 -> protein in the cytoplasm. Amino acid composition, no gene assigned.
- 0.0757 AMP_C10H14N5O7P + 0.0383 dAMP_C10H14N5O6P + 0.093 GMP_C10H14N5O8P + 0.0578 CMP_C9H14N3O8P + 86.7881 ATP_C10H16N5O13P3 + 0.0623 UMP_C9H13N2O9P + 0.0032 trehalose_C12H22O11 + 0.4068 chitin_H2O(C8H13NO5)n + 0.0377 dCMP_C9H14N3O7P + 0.0377 dGMP_C10H14N5O7P + 0.0383 dTMP_C10H15N2O8P + 0.4415 (1-3)-beta-D-glucan + 0.1104 mannan + protein + lipids -> 86.7881 phosphate_H3O4P + 86.7881 ADP_C10H15N5O10P2 + biomass in the cytoplasm. Biomass production, no gene assigned.
- ATP_C10H16N5O13P3 -> phosphate_H3O4P + ADP_C10H15N5O10P2 in the cytoplasm. Non-growth associated maintenance (NGAM), no gene assigned.
- 0.515 oleoyl-CoA_C39H68N7O17P3S + 0.003 lauroyl-CoA_C33H58N7O17P3S + 0.002 myristoyl-CoA_C35H62N7O17P3S + 0.19 palmitoyl-CoA_C37H66N7O17P3S + 0.042 stearoyl-CoA_C39H70N7O17P3S + 0.199 linoleoyl-CoA_C39H66N7O17P3S <-> 0.951 acyl-CoA in the endoplasmic reticulum membrane. Acyl-CoAs pool, no gene assigned.
- 0.003 lauroyl-CoA_C33H58N7O17P3S + 0.002 myristoyl-CoA_C35H62N7O17P3S + 0.19 palmitoyl-CoA_C37H66N7O17P3S + 0.042 stearoyl-CoA_C39H70N7O17P3S + 0.515 oleoyl-CoA_C39H68N7O17P3S + 0.199 linoleoyl-CoA_C39H66N7O17P3S <-> 0.951 acyl-CoA in the lipid particle. Acyl-CoAs pool, no gene assigned.
- 0.515 oleoyl-CoA_C39H68N7O17P3S + 0.003 lauroyl-CoA_C33H58N7O17P3S + 0.002 myristoyl-CoA_C35H62N7O17P3S + 0.19 palmitoyl-CoA_C37H66N7O17P3S + 0.042 stearoyl-CoA_C39H70N7O17P3S + 0.199 linoleoyl-CoA_C39H66N7O17P3S <-> 0.951 acyl-CoA in the mitochondrial membrane. Acyl-CoAs pool, no gene assigned.
- 0.003 laurate_C12H24O2 + 0.002 myristate_C14H28O2 + 0.19 palmitate_C16H32O2 + 0.042 stearate_C18H36O2 + 0.515 oleate_C18H34O2 + 0.199 linoleate_C18H32O2 <-> 0.951 fatty acid in the endoplasmic reticulum membrane. Fatty acids pool, no gene assigned.
- 0.515 oleate_C18H34O2 + 0.19 palmitate_C16H32O2 + 0.042 stearate_C18H36O2 + 0.003 laurate_C12H24O2 + 0.002 myristate_C14H28O2 + 0.199 linoleate_C18H32O2 <-> 0.951 fatty acid in the cell envelope. Fatty acids pool, no gene assigned.
- 0.003 laurate_C12H24O2 + 0.002 myristate_C14H28O2 + 0.19 palmitate_C16H32O2 + 0.042 stearate_C18H36O2 + 0.515 oleate_C18H34O2 + 0.199 linoleate_C18H32O2 <-> 0.951 fatty acid in the lipid particle. Fatty acids pool, no gene assigned.
- 21.176 ergosterol_C28H44O [cytoplasm] + 0.1 ergosteryl palmitoleate_C44H72O2 [lipid particle] + 0.305 ergosteryl oleate_C46H76O2 [lipid particle] + 1.967 phosphatidyl-L-serine_C8H11NO10PR2 [endoplasmic reticulum membrane] + 12.51 triglyceride [lipid particle] + 3.152 fatty acid [lipid particle] + 3.6 1-phosphatidyl-1D-myo-inositol [endoplasmic reticulum membrane] + 0.842 cardiolipin [mitochondrial membrane] + 10.101 phosphatidylethanolamine_C7H12NO8PR2 [lipid particle] + 14.24 phosphatidylcholine_C10H18NO8PR2 [lipid particle] + 3.399 phosphatidate [lipid particle] -> 1000 lipids [cytoplasm]. Lipids pool, no gene assigned.
- 0.003 laurate_C12H24O2 + 0.002 myristate_C14H28O2 + 0.19 palmitate_C16H32O2 + 0.042 stearate_C18H36O2 + 0.515 oleate_C18H34O2 + 0.199 linoleate_C18H32O2 <-> 0.951 fatty acid in the mitochondrion. Fatty acids pool, no gene assigned.
- 0.19 palmitate_C16H32O2 + 0.042 stearate_C18H36O2 + 0.003 laurate_C12H24O2 + 0.002 myristate_C14H28O2 + 0.515 oleate_C18H34O2 + 0.199 linoleate_C18H32O2 <-> 0.951 fatty acid in the mitochondrial membrane. Fatty acids pool, no gene assigned.
Boundary reactions, cytoplasm, leaves the system: biomass.

Subsystem: Model specific